MNXR196170: ditrans,dicis-pentaprenyl-diphosphate:isopentenyl-diphosphate pentaprenylcistransferase

Reaction: diphosphate + ditrans,polycis-hexaprenyl diphosphate = ditrans,polycis-pentaprenyl diphosphate + isopentenyl diphosphate
Mass and charge balanced.
Compounds:
- diphosphate (MNXM11; chebi:33019), HO7P2, charge -3, SMILES [H]OP(=O)([O-])OP(=O)([O-])[O-]
- ditrans,polycis-hexaprenyl diphosphate (MNXM1371146; chebi:81085), C30H52O7P2, charge 0, SMILES CC(C)=CCC/C(C)=C/CC/C(C)=C/CC/C(C)=C\CC/C(C)=C\CC/C(C)=C\COP(=O)(O)OP(=O)(O)O
- ditrans,polycis-pentaprenyl diphosphate (MNXM7283; chebi:81086), C25H44O7P2, charge 0, SMILES CC(C)=CCC/C(C)=C/CC/C(C)=C/CC/C(C)=C\CC/C(C)=C\COP(=O)(O)OP(=O)(O)O
- isopentenyl diphosphate (MNXM83; chebi:128769), C5H9O7P2, charge -3, SMILES C=C(C)CCOP(=O)([O-])OP(=O)([O-])[O-]
EC numbers: 2.5.1.-

The same reaction in each source database:
- KEGG R08749 (ditrans,dicis-pentaprenyl-diphosphate:isopentenyl-diphosphate pentaprenylcistransferase): di-trans,poly-cis-Pentaprenyl diphosphate + Isopentenyl diphosphate <=> di-trans,poly-cis-Hexaprenyl diphosphate + Diphosphate
